Emerging Landscape of Long Non-Coding RNAs in Wilms Tumor
The Emerging Landscape of Long Non-Coding RNAs in Wilms Tumor. Qiang Liu. Front Oncol. 2021;11:780925. PMC8807488, F4

LncRNA can participate in the progression of disease by regulating several signal pathways. (A) Schematic of the Hippo signaling pathway and the interaction between lncRNAs and the pathway. (B) Schematic of the Notch signaling pathway and the interactions between lncRNAs and the pathway. (C) Schematic of the NF-κB signaling pathway and the interactions between lncRNAs and the pathway. (D) Schematic of the Hedgehog signaling pathway and the interactions between lncRNAs and the pathway.

Text mining of the figure suggests these Homo sapiens genes: RELB, GLI2, GLI3, SUFU
